Relations of Homo sapiens POM121L10P in Comparative Toxicogenomics Database, through Pathway Commons

POM121L10P is affected by (+)-catechin [PMID 24763279]; Resveratrol [PMID 23557933]; propanal [PMID 26079696].